Pathway: XMP biosynthesis via salvage pathway
Organism: Bacillus cereus (strain ATCC 14579 / DSM 31 / CCUG 7414 / JCM 2152 / NBRC 15305 / NCIMB 9373 / NCTC 2599 / NRRL B-3711)

Class: Purine metabolism

Sub-pathway: XMP from xanthine
Step 1 of 1: Xanthine phosphoribosyltransferase, gene xpt (BC_1569), UniProt Q81FL2, EC 2.4.2.22
  XMP + diphosphate = xanthine + 5-phospho-alpha-D-ribose 1-diphosphate [RHEA:10800]
  Location: Cytoplasm
  Evidence for the pathway: by sequence model
